One subsystem of Human-GEM, a genome-scale metabolic model of Homo sapiens: 224 reactions and 81 genes (part 1 of 2).

- cholesterol + H+ + NADPH + O2 => 7alpha-hydroxycholesterol + H2O + NADP+ in the endoplasmic reticulum. cholesterol 7alpha-monooxygenase (cholesterol) (EC 1.14.14.23), encoded by CYP7A1. PMID 1591235, 2106520, 7288293.
- 7alpha-hydroxycholesterol + NAD+ => 7alpha-hydroxycholest-4-en-3-one + H+ + NADH in the endoplasmic reticulum. 7alpha-Hydroxycholesterol:NAD+ 3-oxidoreductase (EC 1.1.1.181), encoded by HSD3B7.
- 7alpha-hydroxycholest-4-en-3-one + H+ + NADPH + O2 => 7alpha,12alpha-dihydroxycholest-4-en-3-one + H2O + NADP+ in the endoplasmic reticulum. 5beta-cholestane-3alpha,7alpha-diol 12alpha-hydroxylase (7alpha-hydroxycholest-4-en-3-one) (EC 1.14.14.139), encoded by CYP8B1. PMID 1591235, 6806291.
- 7alpha-hydroxycholest-4-en-3-one + H+ + NADH + O2 => 7alpha,12alpha-dihydroxycholest-4-en-3-one + H2O + NAD+ in the endoplasmic reticulum. cytochrome P450 (7alpha-hydroxycholest-4-en-3-one) (EC 1.14.14.139), encoded by CYP8B1.
- 7alpha,12alpha-dihydroxycholest-4-en-3-one + H+ + NADPH => 7alpha,12alpha-dihydroxy-5beta-cholestan-3-one + NADP+ in the cytosol. 7alpha-Hydroxy-5beta-cholestan-3-one:NADP+ delta4-oxidoreductase (EC 1.3.1.3, 1.3.99.6), encoded by AKR1D1. PMID 7508385.
- 7alpha,12alpha-dihydroxy-5beta-cholestan-3-one + H+ + NADH => 5beta-cholestan-3alpha,7alpha,12alpha-triol + NAD+ in the cytosol. 3alpha-hydroxysteroid 3-dehydrogenase (NADH) (7alpha,12alpha-dihydroxy-5beta-cholestan-3-one) (EC 1.1.1.50), encoded by AKR1C4. PMID 1591235, 3459552.
- 5beta-cholestan-3alpha,7alpha,12alpha-triol + H+ + NADPH + O2 => 5beta-cholestane-3alpha,7alpha,12alpha,25-tetrol + H2O + NADP+ in the cytosol. Quinine 3-Monooxygenase (EC 1.14.14.55), no gene assigned. PMID 10706592, 11454857, 9931427.
- 5beta-cholestane-3alpha,7alpha,12alpha,25-tetrol + H+ + NADPH + O2 => 5beta-cholestane-3alpha,7alpha,12alpha,23,25-pentol + H2O + NADP+ in the cytosol. Quinine 3-Monooxygenase (EC 1.14.14.55), no gene assigned. PMID 10706592, 11454857, 9931427.
- 5beta-cholestane-3alpha,7alpha,12alpha,25-tetrol + H+ + NADPH + O2 => 5beta-cholestane-3alpha,7alpha,12alpha,24r,25-pentol + H2O + NADP+ in the cytosol. Quinine 3-Monooxygenase (EC 1.14.14.55), no gene assigned. PMID 10706592, 11454857, 9931427.
- 5beta-cholestane-3alpha,7alpha,12alpha,25-tetrol + H+ + NADPH + O2 => 5beta-cholestane-3alpha,7alpha,12alpha,25,27-pentol + H2O + NADP+ in the cytosol. Quinine 3-Monooxygenase (EC 1.14.14.55), no gene assigned. PMID 10706592, 11454857, 9931427.
- 7alpha,12alpha-dihydroxy-5beta-cholestan-3-one + H+ + NADPH => 5beta-cholestan-3alpha,7alpha,12alpha-triol + NADP+ in the cytosol. 3alpha-hydroxysteroid 3-dehydrogenase (NADPH) (7alpha,12alpha-dihydroxy-5beta-cholestan-3-one) (EC 1.1.1.50, 1.1.1.213), encoded by AKR1C2 or AKR1C1 or AKR1C3 or AKR1C4. PMID 1591235, 3459552.
- 5beta-cholestan-3alpha,7alpha,12alpha-triol + H+ + NADPH + O2 => 5beta-cholestane-3alpha,7alpha,12alpha,26-tetrol + H2O + NADP+ in the mitochondria. cytochrome P450 (5beta-cholestan-3alpha,7alpha,12alpha-triol to 5beta-cholestane-3alpha,7alpha,12alpha,26-tetrol) (EC 1.14.15.15), encoded by CYP27A1. PMID 1708392, 2019602, 9660774.
- 5beta-cholestane-3alpha,7alpha,12alpha,26-tetrol + H+ + NADPH + O2 => (25R)-3alpha,7alpha,12alpha-trihydroxy-5beta-cholestan-26-al + 2 H2O + NADP+ in the mitochondria. cytochrome P450 (5beta-cholestane-3alpha,7alpha,12alpha,26-tetrol) (EC 1.14.15.15), encoded by CYP27A1. PMID 1708392, 9660774.
- (25R)-3alpha,7alpha,12alpha-trihydroxy-5beta-cholestan-26-al + NADPH + O2 => 3alpha,7alpha,12alpha-trihydroxy-5beta-cholestanate + H2O + NADP+ in the mitochondria. cytochrome P450 (3alpha,7alpha,12alpha-trihydroxy-5beta-cholestan-26-al) (EC 1.14.15.15), encoded by CYP27A1. PMID 1708392, 9660774.
- (25R)-3alpha,7alpha,12alpha-trihydroxy-5beta-cholestan-26-al + H2O <=> 5beta-cholestane-3alpha,7alpha,12alpha,27,27-pentaol in the mitochondria. cytochrome P450 (3alpha,7alpha,12alpha-trihydroxy-5beta-cholestan-27-al) (EC 1.14.15.15), encoded by CYP27A1. PMID 9210654, 9660774.
- (25R)-3alpha,7alpha,12alpha-trihydroxy-5beta-cholestan-26-al + H2O + NAD+ => 3alpha,7alpha,12alpha-trihydroxy-5beta-cholestanate + 2 H+ + NADH in the mitochondria. Aldehyde Dehydrogenase (NAD+) (EC 1.2.1.3), encoded by ALDH2 or ALDH1B1 or ALDH7A1. PMID 1591235.
- 5beta-cholestane-3alpha,7alpha,12alpha,26-tetrol + H+ + NADPH + O2 => 5beta-cholestane-3alpha,7alpha,12alpha,27,27-pentaol + H2O + NADP+ in the mitochondria. cytochrome P450 (5beta-cholestane-3alpha,7alpha,12alpha,27-tetraol) (EC 1.14.13.-), encoded by CYP2E1 or CYP27A1. PMID 9210654, 9660774.
- 3alpha,7alpha,12alpha-trihydroxy-5beta-cholestanate + ATP + CoA => 25(R)THCA-CoA + AMP + PPi in the endoplasmic reticulum. 3alpha,7alpha,12alpha-trihydroxy-5beta-cholestanoate:CoA ligase (AMP-forming) (EC 6.2.1.7), encoded by SLC27A5 or SLC27A2. PMID 10198260, 3183523, 8301225.
- 25(R)THCA-CoA => 25(S)THCA-CoA in the endoplasmic reticulum. alpha-methylacyl-CoA racemase (EC 5.1.99.4), encoded by AMACR.
- 3alpha,7alpha,12alpha-trihydroxy-5beta-cholestanate + ATP + CoA => 25(R)THCA-CoA + AMP + PPi in the peroxisome. 3alpha,7alpha,12alpha-trihydroxy-5beta-cholestanoate:CoA ligase (AMP-forming) (EC 6.2.1.7), encoded by SLC27A5 or SLC27A2.
- 25(R)THCA-CoA => 25(S)THCA-CoA in the peroxisome. 3alpha,7alpha,12alpha-trihydroxy-5beta-cholestan-26-oyl-CoA 25-epimerase (EC 5.1.99.4), encoded by AMACR. PMID 11864182, 11060344, 10709654.
- 25(S)THCA-CoA + FAD => 3alpha,7alpha,12alpha-trihydroxy-5beta-cholest-24-enoyl-CoA + FADH2 in the peroxisome. acyl-CoA oxidase (25(S)THCA-CoA) (EC 1.3.3.6, 1.17.99.-), encoded by ACOX2. PMID 11356170, 8943006.
- 3alpha,7alpha,12alpha-trihydroxy-5beta-cholest-24-enoyl-CoA + H2O => (24R,25R)3alpha,7alpha,12alpha,24-tetrahydroxy-5beta-cholestanoyl-CoA in the peroxisome. 3alpha,7alpha,12alpha-trihydroxy-5beta-cholest-24-enoyl-CoA hydratase (EC 4.2.1.107), encoded by HSD17B4. PMID 8902629, 10709654.
- (24R,25R)3alpha,7alpha,12alpha,24-tetrahydroxy-5beta-cholestanoyl-CoA + NAD+ => 3alpha,7alpha,12alpha-trihydroxy-5beta-24-oxocholestanoyl-CoA + H+ + NADH in the peroxisome. 3-hydroxyacyl-CoA dehydrogenase ((24R,25R)3alpha,7alpha,12alpha,24-tetrahydroxy-5beta-cholestanoyl-CoA) (EC 1.1.1.35, 1.1.1.211), encoded by HSD17B4. PMID 11330072, 10709654.
- 3alpha,7alpha,12alpha-trihydroxy-5beta-24-oxocholestanoyl-CoA + CoA => choloyl-CoA + propanoyl-CoA in the peroxisome. propanoyl-CoA C-acyltransferase (3alpha,7alpha,12alpha-trihydroxy-5beta-24-oxocholestanoyl-CoA) (EC 2.3.1.176, 2.3.1.16), encoded by SCP2. PMID 1121274, 11356164, 6378901.
- choloyl-CoA + H2O => cholate + CoA + H+ in the peroxisome. choloyl-CoA hydrolase (EC 3.1.2.27), encoded by ACOT8. PMID 11454857, 10944470, 10817395, 11673457.
- choloyl-CoA + taurine => CoA + taurocholate in the peroxisome. Choloyl-CoA:glycine N-choloyltransferase (EC 2.3.1.65), encoded by BAAT. PMID 10884298, 12239217, 12543708, 15026425, 3741411, 6884990.
- choloyl-CoA + glycine => CoA + glycocholate in the peroxisome. bile acid-CoA: amino acid N-acyltransferase (EC 2.3.1.65), encoded by BAAT.
- ATP [cytosol] + choloyl-CoA [cytosol] + H2O [cytosol] => ADP [cytosol] + choloyl-CoA [peroxisome] + H+ [cytosol] + Pi [cytosol]. ATP-driven transport of choloyl-CoA (cytosol to peroxisome), encoded by IDH3G or PDZD4 or ABCD1 or SRPK3 or BCAP31. PMID 18619829, 6469982.
- choloyl-CoA + H2O => cholate + CoA + H+ in the cytosol. choloyl-CoA hydrolase (EC 3.1.2.27), encoded by ACOT8. PMID 10884298.
- cholate + H+ + NADPH + O2 => 2 H2O + NADP+ + 3-dehydrocholic acid in the cytosol. 3-dehydrocholic acid formation (EC 1.14.14.57), encoded by CYP3A4. PMID 15708356, 17263554.
- cholate + UDP-glucuronate => UDP + Cholic acid-24glucuronide, CA-24G in the cytosol. UDP-Glucuronosyltransferase (UGT) cytosolic (cholic acid) (EC 2.4.1.17), encoded by UGT2A1. PMID 10529008, 8244999, 21995321, 23756265.
- cholate + PAPS => H+ + PAP + Cholic acid 3-sulfate in the cytosol. Cholic acid sulfotransferase (EC 2.8.2.14), encoded by SULT2A1. PMID 16949895, 19131563, 25210150.
- PAPS + taurolithocholate <=> H+ + PAP + sulfotaurolithocholate in the cytosol. 3'-Phosphoadenylylsulfate:taurolithocholate sulfotransferase (EC 2.8.2.14), encoded by SULT2A1.
- choloyl-CoA + glycine => CoA + glycocholate in the cytosol. Choloyl-CoA:glycine N-choloyltransferase (EC 2.3.1.65), encoded by BAAT. PMID 10884298, 12239217, 12543708, 15026425, 3741411, 6884990.
- glycocholate + PAPS => H+ + PAP + Glycocholic acid 3-sulfate in the cytosol. Glycocholic acid sulfotransferase (EC 2.8.2.14), encoded by SULT2A1. PMID 16949895, 19131563, 25210150.
- 5beta-cholestane-3alpha,7alpha-diol + H+ + NADPH + O2 => 5beta-cholestane-3alpha,7alpha,26-triol + H2O + NADP+ in the mitochondria. cytochrome P450 (5beta-cholestane-3alpha,7alpha-diol to 5beta-cholestane-3alpha,7alpha,26-triol) (EC 1.14.15.15), encoded by CYP27A1. PMID 1708392, 2019602, 9660774.
- 5beta-cholestane-3alpha,7alpha,26-triol + H+ + NADPH + O2 => 3alpha,7alpha-dihydroxy-5beta-cholestan-26-al + 2 H2O + NADP+ in the mitochondria. 5-Beta-Cytochrome P450, Family 27, Subfamily A, Polypeptide 1 (EC 1.14.15.15), encoded by CYP27A1.
- 3alpha,7alpha-dihydroxy-5beta-cholestan-26-al + NADPH + O2 => 3alpha,7alpha-dihydroxy-5beta-cholestanate + H2O + NADP+ in the mitochondria. cytochrome P450 (3alpha,7alpha-dihydroxy-5beta-cholestan-26-al, NADPH) (EC 1.14.15.15), encoded by CYP27A1. PMID 1708392, 9660774.
- 5beta-cholestane-3alpha,7alpha-diol + H+ + NADPH + O2 => 5beta-cholestane-3alpha,7alpha,27-triol + H2O + NADP+ in the mitochondria. cytochrome P450 (5beta-cholestane-3alpha,7alpha-diol to 5beta-cholestane-3alpha,7alpha,27-triol) (EC 1.14.15.15), encoded by CYP27A1. PMID 11454857.
- 5beta-cholestane-3alpha,7alpha,27-triol + NAD+ => 3alpha,7alpha-dihydroxy-5beta-cholestan-27-al + H+ + NADH in the mitochondria. cytochrome P450 (5beta-cholestane-3alpha,7alpha,27-triol) (EC 1.14.15.15), encoded by CYP27A1. PMID 9660774.
- 3alpha,7alpha-dihydroxy-5beta-cholestan-27-al + H2O + NADP+ => 3alpha,7alpha-dihydroxy-5beta-cholestanate + 2 H+ + NADPH in the mitochondria. cytochrome P450 (3alpha,7alpha-dihydroxy-5beta-cholestan-27-al) (EC 1.14.15.15), encoded by CYP27A1. PMID 9660774.
- 3alpha,7alpha-dihydroxy-5beta-cholestanate + ATP + CoA => 25(R)DHCA-CoA + AMP + PPi in the endoplasmic reticulum. 3alpha,7alpha-dihydroxy-5beta-cholestanate:CoA ligase (AMP-forming) (EC 6.2.1.28, 6.2.1.7), encoded by SLC27A5 or SLC27A2. PMID 10198260, 12543708, 3183523.
- 25(R)DHCA-CoA + 0.5 O2 => 3alpha,7alpha-dihydroxy-5beta-cholest-24-enoyl-CoA + H2O in the endoplasmic reticulum. alpha-methylacyl-CoA racemase (reductase) (EC 5.1.99.4), encoded by AMACR.
- 3alpha,7alpha-dihydroxy-5beta-cholestanate + ATP + CoA => 25(R)DHCA-CoA + AMP + PPi in the peroxisome. 3alpha,7alpha-dihydroxy-5beta-cholestanate:CoA ligase (AMP-forming) (EC 6.2.1.28, 6.2.1.7), encoded by SLC27A5 or SLC27A2. PMID 10198260, 12543708, 3183523.
- 25(R)DHCA-CoA <=> 25(S)DHCA-CoA in the peroxisome. 3alpha,7alpha-dihydroxy-5beta-cholestanoyl-CoA 25-epimerase (EC 5.1.99.4), encoded by AMACR. PMID 7649182, 11060344, 10655068.
- 25(S)DHCA-CoA + FAD => 3alpha,7alpha-dihydroxy-5beta-cholest-24-enoyl-CoA + FADH2 in the peroxisome. acyl-CoA oxidase (25(S)DHCA-CoA) (EC 1.17.99.3), encoded by ACOX2. PMID 8943006, 8387517.
- 3alpha,7alpha-dihydroxy-5beta-cholest-24-enoyl-CoA + H2O => (24R,25R)3alpha,7alpha,24-trihydroxy-5beta-cholestanoyl-CoA in the peroxisome. 3alpha,7alpha,12alpha-trihydroxy-5beta-cholest-24-enoyl-CoA hydratase (3alpha,7alpha-dihydroxy-5beta-cholest-24-enoyl-CoA) (EC 4.2.1.107), encoded by HSD17B4. PMID 8902629, 19357427.
- (24R,25R)3alpha,7alpha,24-trihydroxy-5beta-cholestanoyl-CoA + NAD+ => 3alpha,7alpha-dihydroxy-24-oxo-5beta-cholestanoyl coa + H+ + NADH in the peroxisome. (24R,25R)-3alpha,7alpha,24-trihydroxy-5beta-cholestanoyl-CoA:NAD+ oxidoreductase (EC 4.2.1.107), encoded by HSD17B4. PMID 8902629.
- 3alpha,7alpha-dihydroxy-24-oxo-5beta-cholestanoyl coa + CoA => chenodeoxycholoyl-CoA + propanoyl-CoA in the peroxisome. Propanoyl-CoA:acetyl-CoA C-acyltransferase (EC 2.3.1.176), encoded by SCP2. PMID 1703300, 10706581.
- chenodeoxycholoyl-CoA + H2O => chenodiol + CoA + H+ in the peroxisome. chenodeoxycholoyl-CoA hydrolase (EC 3.1.2.2), encoded by ACOT1 or ACOT7 or BAAT. PMID 11673457, 11454857, 10944470, 10817395.
- chenodeoxycholoyl-CoA + taurine => CoA + taurochenodeoxycholate in the peroxisome. 3alpha,7alpha-dihydroxy-5beta-cholanoyl-CoA:taurine N-choloyltransferase (EC 2.3.1.65), encoded by BAAT. PMID 12810727, 6884990.
- chenodeoxycholoyl-CoA + glycine => CoA + glycochenodeoxycholate in the peroxisome. bile acid-CoA: amino acid N-acyltransferase (EC 2.3.1.65), encoded by BAAT.
- (24R,25R)3alpha,7alpha,24-trihydroxy-5beta-cholestanoyl-CoA + 2 H+ + 2 NADPH + O2 => 3alpha,7alpha-dihydroxy-5beta-cholest-24-enoyl-CoA + 3 H2O + 2 NADP+ in the peroxisome. Hydroxysteroid (17-Beta) Dehydrogenase 4, encoded by HSD17B4.
- 7 3alpha,7alpha-dihydroxy-5beta-cholest-24-enoyl-CoA + 3 CO2 + 8 CoA + 2 H2O => 8 propanoyl-CoA + 7 chenodeoxyglycocholoyl-CoA in the peroxisome. Peroxisomal Thiolase 2 (EC 2.7.7.4), encoded by SCP2. PMID 1703300.
- glycine + chenodeoxyglycocholoyl-CoA => CoA + glycochenodeoxycholate in the peroxisome. bile acid-CoA: amino acid N-acyltransferase (EC 2.3.1.65), encoded by BAAT.
- 25(R)DHCA-CoA + 0.5 O2 => 3alpha,7alpha-dihydroxy-5beta-cholest-24-enoyl-CoA + H2O in the peroxisome. alpha-methylacyl-CoA racemase (reductase) (EC 5.1.99.4), encoded by AMACR.
- 25(R)DHCA-CoA + CoA + O2 => chenodeoxycholoyl-CoA + H2O + propanoyl-CoA in the peroxisome. propionyl-CoA C2-trimethyltridecanoyltransferase (EC 2.3.1.176), encoded by SCP2. PMID 10706581.
- ATP + chenodiol + CoA => AMP + chenodeoxycholoyl-CoA + PPi in the endoplasmic reticulum. chenodeoxycholate:CoA ligase (AMP-forming) (EC 6.2.1.7), encoded by SLC27A5 or SLC27A2. PMID 10749848, 10884298, 15026425, 438652, 6173037.
- cholesterol + H+ + NADPH + O2 => 24-hydroxycholesterol + H2O + NADP+ in the cytosol. cholesterol,NADPH-hemoprotein reductase:oxygen oxidoreductase (24-hydroxylating) (EC 1.14.14.25), encoded by CYP46A1. PMID 14640697, 10377398.
- 24-hydroxycholesterol + H+ + NADPH + O2 => cholest-5-ene-3beta,7alpha,24(S)-triol + H2O + NADP+ in the cytosol. cytochrome P450 (24-hydroxycholesterol) (EC 1.14.14.26), encoded by CYP39A1. PMID 10748047.
- cholest-5-ene-3beta,7alpha,24(S)-triol + NAD+ => 4-cholesten-7alpha,24(S)-diol-3-one + H+ + NADH in the cytosol. hydroxy-delta-5-steroid dehydrogenase, 3 beta- and steroid delta-isomerase (cholest-5-ene-3beta,7alpha,24(S)-triol) (EC 1.1.1.181), encoded by HSD3B7. PMID 12679481, 11067870.
- 4-cholesten-7alpha,24(S)-diol-3-one + H+ + NADPH + O2 => 4-cholesten-7alpha,12alpha,24(S)-triol-3-one + H2O + NADP+ in the cytosol. cytochrome P450 (4-cholesten-7alpha,24(S)-diol-3-one) (EC 1.14.14.139), encoded by CYP8B1. PMID 10051404.
- 4-cholesten-7alpha,12alpha,24(S)-triol-3-one + H+ + NADPH => 5beta-cholestan-7alpha,12alpha,24(S)-triol-3-one + NADP+ in the cytosol. aldo-keto reductase (4-cholesten-7alpha,12alpha,24(S)-triol-3-one) (EC 1.3.1.3), encoded by AKR1D1. PMID 7508385.
- 5beta-cholestan-7alpha,12alpha,24(S)-triol-3-one + H+ + NADPH => 5beta-cholestan-3alpha,7alpha,12alpha,24(S)-tetrol + NADP+ in the cytosol. aldo-keto reductase (5beta-cholestan-7alpha,12alpha,24(S)-triol-3-one) (EC 1.1.1.50), encoded by AKR1C4. PMID 11158055.
- 4-cholesten-7alpha,24(S)-diol-3-one + H+ + NADPH => 5beta-cholestan-7alpha,24(S)-diol-3-one + NADP+ in the cytosol. aldo-keto reductase (4-cholesten-7alpha,24(S)-diol-3-one) (EC 1.3.1.3), encoded by AKR1D1. PMID 7508385.
- 5beta-cholestan-7alpha,24(S)-diol-3-one + H+ + NADPH => 5beta-cholestan-3alpha,7alpha,24(S)-triol + NADP+ in the cytosol. aldo-keto reductase (5beta-cholestan-7alpha,24(S)-diol-3-one) (EC 1.1.1.50), encoded by AKR1C4. PMID 11158055.
- 5beta-cholestan-3alpha,7alpha,12alpha,24(S)-tetrol + H+ + NADPH + O2 => 5beta-cholestan-3alpha,7alpha,12alpha,24(S),27-pentol + H2O + NADP+ in the mitochondria. cytochrome P450 (5beta-cholestan-3alpha,7alpha,12alpha,24(S)-tetrol) (EC 1.14.15.15), encoded by CYP27A1. PMID 1708392, 2019602, 9660774.
- 5beta-cholestan-3alpha,7alpha,12alpha,24(S),27-pentol + H+ + NADPH + O2 => 3alpha,7alpha,12alpha,24(S)-tetrahydroxy-5beta-cholestan-27-al + 2 H2O + NADP+ in the mitochondria. cytochrome P450 (5beta-cholestan-3alpha,7alpha,12alpha,24(S),27-pentol) (EC 1.14.15.15), encoded by CYP27A1. PMID 1708392, 9660774.
- 3alpha,7alpha,12alpha,24(S)-tetrahydroxy-5beta-cholestan-27-al + NADPH + O2 => H2O + NADP+ + tetraHCA in the mitochondria. cytochrome P450 (3alpha,7alpha,12alpha,24(S)-tetrahydroxy-5beta-cholestan-27-al) (EC 1.14.15.15), encoded by CYP27A1. PMID 1708392, 9660774.
- 5beta-cholestan-3alpha,7alpha,24(S)-triol + H+ + NADPH + O2 => 5beta-cholestan-3alpha,7alpha,24(S),27-tetrol + H2O + NADP+ in the mitochondria. cytochrome P450 (5beta-cholestan-3alpha,7alpha,24(S)-triol) (EC 1.14.15.15), encoded by CYP27A1. PMID 1708392, 2019602, 9660774.
- 5beta-cholestan-3alpha,7alpha,24(S),27-tetrol + H+ + NADPH + O2 => 3alpha,7alpha,24(S)-trihydroxy-5beta-cholestan-27-al + 2 H2O + NADP+ in the mitochondria. cytochrome P450 (5beta-cholestan-3alpha,7alpha,24(S),27-tetrol) (EC 1.14.15.15), encoded by CYP27A1. PMID 1708392, 9660774.
- 3alpha,7alpha,24(S)-trihydroxy-5beta-cholestan-27-al + NADPH + O2 => 3,7,24THCA + H2O + NADP+ in the mitochondria. cytochrome P450 (3alpha,7alpha,24(S)-trihydroxy-5beta-cholestan-27-al) (EC 1.14.15.15), encoded by CYP27A1. PMID 1708392, 9660774.
- ATP + CoA + tetraHCA => 25(R)TetraHCA-CoA + AMP + PPi in the cytosol. cholate-CoA ligase (tetraHCA) (EC 6.2.1.7), encoded by SLC27A5 or SLC27A2. PMID 10479480, 10749848, 11980911.
- 3,7,24THCA + ATP + CoA => 3,7,24THCA-CoA + AMP + PPi in the cytosol. cholate-CoA ligase (3,7,24THCA) (EC 6.2.1.7), encoded by SLC27A5 or SLC27A2. PMID 10479480, 10749848, 11980911.
- 25(R)TetraHCA-CoA => (24R,25R)3alpha,7alpha,12alpha,24-tetrahydroxy-5beta-cholestanoyl-CoA in the peroxisome. alpha-methylacyl-CoA racemase (25(R)TetraHCA-CoA) (EC 5.1.99.4), encoded by AMACR. PMID 7649182, 11060344, 10655068.
- 3,7,24THCA-CoA => (24R,25R)3alpha,7alpha,24-trihydroxy-5beta-cholestanoyl-CoA in the peroxisome. alpha-methylacyl-CoA racemase (3,7,24THCA-CoA) (EC 5.1.99.4), encoded by AMACR. PMID 7649182, 11060344, 10655068.
- cholesterol + H+ + NADPH + O2 => 26-hydroxycholesterol + H2O + NADP+ in the mitochondria. cholesterol 26-hydroxylase (EC 1.14.15.15), encoded by CYP27A1. PMID 1708392.
- 26-hydroxycholesterol + NADP+ <=> 3beta-hydroxy-5-cholestenal + H+ + NADPH in the mitochondria. cytochrome P450 (26-hydroxycholesterol to 3beta-hydroxy-5-cholestenal) (EC 1.14.15.15), encoded by CYP27A1. PMID 9660774.
- 3beta-hydroxy-5-cholestenal + H2O + NADP+ => 3beta-hydroxy-5-cholestene-27-oate + 2 H+ + NADPH in the mitochondria. cytochrome P450 (3beta-hydroxy-5-cholestenal) (EC 1.14.15.15), encoded by CYP27A1. PMID 9660774.
- 26-hydroxycholesterol + H+ + NADPH + O2 => cholest-5-ene-3beta,7alpha,27-triol + H2O + NADP+ in the cytosol. cytochrome P450 (27-hydroxycholesterol) (EC 1.14.14.29), encoded by CYP7B1. PMID 10588945.
- cholest-5-ene-3beta,7alpha,27-triol + NAD+ => 4-cholesten-7alpha,27-diol-3-one + H+ + NADH in the cytosol. hydroxy-delta-5-steroid dehydrogenase, 3 beta- and steroid delta-isomerase (cholest-5-ene-3beta,7alpha,27-triol) (EC 1.1.1.181), encoded by HSD3B7. PMID 12679481, 11067870.
- 4-cholesten-7alpha,27-diol-3-one + H+ + NADPH + O2 => 4-cholesten-7alpha,12alpha,27-triol-3-one + H2O + NADP+ in the cytosol. cytochrome P450 (4-cholesten-7alpha,27-diol-3-one) (EC 1.14.14.139), encoded by CYP8B1. PMID 10051404.
- 4-cholesten-7alpha,12alpha,27-triol-3-one + H+ + NADPH => 5beta-cholestan-7alpha,12alpha,27-triol-3-one + NADP+ in the cytosol. aldo-keto reductase (4-cholesten-7alpha,12alpha,27-triol-3-one) (EC 1.3.1.3), encoded by AKR1D1. PMID 7508385.
- 5beta-cholestan-7alpha,12alpha,27-triol-3-one + H+ + NADPH => 5beta-cholestane-3alpha,7alpha,12alpha,26-tetrol + NADP+ in the cytosol. aldo-keto reductase (5beta-cholestan-7alpha,12alpha,27-triol-3-one) (EC 1.1.1.50), encoded by AKR1C4. PMID 11158055.
- 5beta-cholestane-3alpha,7alpha,12alpha,26-tetrol + NAD+ => (25R)-3alpha,7alpha,12alpha-trihydroxy-5beta-cholestan-26-al + H+ + NADH in the cytosol. alcohol dehydrogenase (5beta-cholestane-3alpha,7alpha,12alpha,26-tetrol) (EC 1.1.1.1), encoded by ADH1B. PMID 6338006, 5723340, 1591235.
- (25R)-3alpha,7alpha,12alpha-trihydroxy-5beta-cholestan-26-al + H2O + NAD+ => 3alpha,7alpha,12alpha-trihydroxy-5beta-cholestanate + 2 H+ + NADH in the cytosol. 3alpha,7alpha,12alpha-Trihydroxy-5beta-cholestan-26-al:NAD+ 26-oxidoreductase (EC 1.2.1.3), no gene assigned. PMID 1591235, 5723340, 5914340, 1708392, 11412116.
- 3alpha,7alpha,12alpha-trihydroxy-5beta-cholestanate + ATP + CoA => 25(R)THCA-CoA + AMP + PPi in the cytosol. 3alpha,7alpha,12alpha-trihydroxy-5beta-cholestanoate:CoA ligase (AMP-forming) (EC 6.2.1.7), encoded by SLC27A5 or SLC27A2. PMID 10479480, 10749848, 11980911.
- 5beta-cholestane-3alpha,7alpha,12alpha,27,27-pentaol <=> (25R)-3alpha,7alpha,12alpha-trihydroxy-5beta-cholestan-26-al + H2O in the cytosol. 5beta-cholestane-3alpha,7alpha,12alpha,27,27-pentaol to (25R)-3alpha,7alpha,12alpha-trihydroxy-5beta-cholestan-26-al conversion, no gene assigned. PMID 9210654, 9660774.
- 5beta-cholestane-3alpha,7alpha,12alpha,26-tetrol + H+ + NADPH + O2 => 5beta-cholestane-3alpha,7alpha,12alpha,27,27-pentaol + H2O + NADP+ in the cytosol. cytochrome P450 (5beta-cholestane-3alpha,7alpha,12alpha,27-tetraol) (EC 1.14.13.-), encoded by CYP2E1 or CYP27A1. PMID 9210654, 9660774.
- 4-cholesten-7alpha,27-diol-3-one + H+ + NADPH => 5beta-cholestan-7alpha,27-diol-3-one + NADP+ in the cytosol. aldo-keto reductase (4-cholesten-7alpha,27-diol-3-one) (EC 1.3.1.3), encoded by AKR1D1. PMID 7508385.
- 5beta-cholestan-7alpha,27-diol-3-one + H+ + NADPH => 5beta-cholestane-3alpha,7alpha,26-triol + NADP+ in the cytosol. aldo-keto reductase (5beta-cholestan-7alpha,27-diol-3-one) (EC 1.1.1.50), encoded by AKR1C4. PMID 11158055.
- 3alpha,7alpha-dihydroxy-5beta-cholestan-26-al + H+ + NADH <=> 5beta-cholestane-3alpha,7alpha,26-triol + NAD+ in the cytosol. alcohol dehydrogenase (3alpha,7alpha-dihydroxy-5beta-cholestan-26-al) (EC 1.1.1.1), encoded by ADHFE1 or ADH6 or ADH1A or ADH7 or ADH1B or ADH5 or ADH4 or ADH1C. PMID 5487878, 6338006, 6379302.
- cholesterol + H+ + NADPH + O2 => 25-hydroxycholesterol + H2O + NADP+ in the endoplasmic reticulum. cholesterol 25-hydroxylase (cholesterol) (EC 1.14.99.38), encoded by CH25H. PMID 9852097.
- 25-hydroxycholesterol + H+ + NADPH + O2 => cholest-5-ene-3beta,7alpha,25-triol + H2O + NADP+ in the endoplasmic reticulum. cytochrome P450 (25-hydroxycholesterol) (EC 1.14.14.29), encoded by CYP7B1. PMID 10588945.
- 7alpha,25-dihydroxy-4-cholesten-3-one + H+ + NADH <=> cholest-5-ene-3beta,7alpha,25-triol + NAD+ in the endoplasmic reticulum. cholest-5-ene-3beta,7alpha,25-triol:NAD+ 3-oxidoreductase (EC 1.1.1.181), encoded by HSD3B7.
- 3beta-hydroxy-5-cholestene-27-oate + H+ + NADPH + O2 => 3beta,7alpha-dihydroxy-5-cholestenoate + H2O + NADP+ in the endoplasmic reticulum. cytochrome P450 (3beta-hydroxy-5-cholestene-27-oate) (EC 1.14.14.29), encoded by CYP7B1.
- 3beta,7alpha-dihydroxy-5-cholestenoate + NAD+ => 7alpha-hydroxy-3-oxo-4-cholestenoic acid + H+ + NADH in the endoplasmic reticulum. hydroxy-delta-5-steroid dehydrogenase, 3 beta- and steroid delta-isomerase (3beta,7alpha-dihydroxy-5-cholestenoate) (EC 1.1.1.181), encoded by HSD3B7.
- cholest-5-ene-3beta,7alpha,27-triol + H+ + 2 NADPH + 2 O2 => 3beta,7alpha-dihydroxy-5-cholestenoate + 3 H2O + 2 NADP+ in the mitochondria. cholestanetriol 26-monooxygenase (cholest-5-ene-3beta,7alpha,27-triol) (EC 1.14.15.15), encoded by CYP27A1. PMID 9660774.
- 5beta-cholestan-3alpha,7alpha,12alpha-triol + H+ + NADPH + O2 => 5beta-cholestane-3alpha,7alpha,12alpha,25-tetrol + H2O + NADP+ in the endoplasmic reticulum. cytochrome P450 (5beta-cholestan-3alpha,7alpha,12alpha-triol to 5beta-cholestane-3alpha,7alpha,12alpha,25-tetrol) (EC 1.14.14.55), encoded by CYP3A4. PMID 11454857, 9931427, 10706592.
- 5beta-cholestane-3alpha,7alpha,12alpha,25-tetrol + H+ + NADPH + O2 => 5beta-cholestane-3alpha,7alpha,12alpha,24s,25-pentol + H2O + NADP+ in the endoplasmic reticulum. cytochrome P450 (5beta-cholestane-3alpha,7alpha,12alpha,25-tetrol to 5beta-cholestane-3alpha,7alpha,12alpha,24s,25-pentol) (EC 1.14.15.15), encoded by CYP27A1. PMID 11454857.
- 3alpha,7alpha,12alpha,25-tetrahydroxy-5beta-cholestane-24-one + H+ + NADPH <=> 5beta-cholestane-3alpha,7alpha,12alpha,24s,25-pentol + NADP+ in the endoplasmic reticulum. 3alpha,7alpha,12alpha,25-tetrahydroxy-5beta-cholestane-24-one reduction (EC 1.1.1.-), encoded by HSD17B14 or HSD3B7 or DHRS2 or HTATIP2 or RDH10 or MDH1B or RDH12 or CBR4 or CTBP1 or BDH2 or HSD11B1L or SDR9C7 or HSD11B2 or SDR42E2 or SDR42E1 or WWOX or AKR1C1 or ADH5 or AKR1B10 or HSD17B11 or AKR1C4 or HSD17B8 or AKR1B15 or RDH14. PMID 9931427, 10706592.
- 5beta-cholestane-3alpha,7alpha,12alpha,25-tetrol + H+ + NADPH + O2 => 5beta-cholestane-3alpha,7alpha,12alpha,23,25-pentol + H2O + NADP+ in the endoplasmic reticulum. cytochrome P450 (5beta-cholestane-3alpha,7alpha,12alpha,25-tetrol to 5beta-cholestane-3alpha,7alpha,12alpha,23,25-pentol) (EC 1.14.14.55), encoded by CYP3A4. PMID 10706592, 11454857, 9931427.

Subsystem: Bile acid biosynthesis